Automatic matches of the figure's words to Drosophila melanogaster gene names (unchecked): Galphai, longevity, ras, Raf, loco

Caption: Models of Loco signaling pathway with small GTPases. A decrease in Loco expression, an RGS protein in flies, enhances stress resistance and extends lifespan. Vertical arrow: our data; line and arrow: hypothesized pathways according to the previous published reports in references , , –, and .
Paper: Loco signaling pathway in longevity. Yuh-Ru Lin, et al. Small GTPases. 2011 May-Jun;2(3):158-161. PMC3136946, F2
Pathway figure: Models of Loco signaling pathway with small GTPases
